dodecylbenzene
Homo sapiens, Comparative Toxicogenomics Database, MeSH C041588

Dodecylbenzene results in increased expression of protein:
- F3 (PMID 25569083)
